Pathway figure: A Proteomic Study on Molecular Mechanism of Poor Grain-Filling of Rice (Oryza sativa L.) Inferior Spikelets
Paper: A Proteomic Study on Molecular Mechanism of Poor Grain-Filling of Rice (Oryza sativa L.) Inferior Spikelets. Zhixing Zhang, et al. PLoS One. 2014;9(2):e89140. PMC3931721, Figure 10
Candidate Homo sapiens genes, from OCR of the figure and alias matching: PAEP, VCAN

Caption: Model of starch biosynthetic pathway according to Reference . Blue pane represents differentially expressed proteins, red pane differed phosphorylation, and purple pane either differentially expressed proteins or differed phosphorylation. E, M and L represent early, mid-, and late grain-filling stage, respectively, of endosperm development stages of SS and IS. Black arrow represents proteins downregulated or upregulated in IS as compared to SS. Red arrow represents phosphoproteins downregulated or upregulated in IS as compared to SS. PGM: Phosphoglucomutase; UGPase: UDP-glucose pyrophosphorylase; AGPase: ADPglucose pyrophosphorylase; ADPGT: ADPglucose transporter; AATP: plastidic ATP transporter; GTP: Glucose-6-Phosphate transporter; GBSS: Granule bound starch synthase; Pul: Pullulanase; PPDK: Pyruvate, orthophosphate dikinas.
